Gnl3: innate immunity interactions
Curated in InnateDB. Organism: Mus musculus.

- Eed interacts with Gnl3 (physical association). coimmunoprecipitation, stem cell, embryo, PMID 24457600; affinity chromatography technology, PMID 24457600